Kinetic measurements of one enzymatic reaction
Aspergillus niger: methylglyoxal reductase (NADPH-dependent) (EC 1.1.1.283). Source: Metabolism of 2-oxoaldehyde in mold. Purification and characterization of two methylglyoxal reductases from Aspergillus niger (PMID 3276516).
  forward direction; pH 7.5, 25 °C; Km(Phenylglyoxal) 0.00435 M, concentration(NADPH) 0.00012 M
Bombyx mori: With NAD(+) or NADP(+) as acceptor (EC 1.1.1).
  forward direction; rate law Michaelis-Menten; recombinant; pH 7, 25 °C; kcat/Km(Phenylglyoxal) 2.5e+04 M^-1 s^-1, concentration(NADPH) 0.00025 M, kcat 250 ± 37 s^-1, Km(Phenylglyoxal) 0.01 ± 0.00095 M
Bos taurus: prostaglandin-F synthase (EC 1.1.1.188), AKR1C3 (P52897). Source: Purification and characterization of prostaglandin F synthase from bovine liver (PMID 1605628).
  forward direction; tissue liver; rate law Michaelis-Menten; pH 6.5, 37 °C; concentration(Phenylglyoxal) 0 to 0.001 M, Vmax 3.45e-06 mol s^-1 g^-1, concentration(NADPH) 0.0005 M, Km(Phenylglyoxal) 2e-05 M
  forward direction; tissue liver; rate law Michaelis-Menten; pH 6.5, 37 °C; Vmax 5.883e-06 mol s^-1 g^-1, concentration(Phenylglyoxal) 0.001 M, Km(NADPH) 6.7e-06 M
Gallus gallus: alcohol dehydrogenase (NADP+) (EC 1.1.1.2). Source: Isolation and characterization of multiforms of aldehyde reductase in chicken kidney (PMID 6343086).
  forward direction; tissue kidney; rate law Michaelis-Menten; pH 6, 25 °C; Vmax 0.000495 mol s^-1 g^-1, concentration(NADPH) 8e-05 M, Km(Phenylglyoxal) 0.0016 M
  forward direction; tissue kidney; rate law Michaelis-Menten; pH 6, 25 °C; Vmax 0.0001758 mol s^-1 g^-1, Km(Phenylglyoxal) 0.00011 M, concentration(NADPH) 8e-05 M
  forward direction; tissue kidney; rate law Michaelis-Menten; pH 6, 25 °C; Vmax 0.0005967 mol s^-1 g^-1, concentration(NADPH) 8e-05 M, Km(Phenylglyoxal) 0.0013 M
Gallus gallus: aldehyde reductase (EC 1.1.1.21). Source: Isolation and characterization of multiforms of aldehyde reductase in chicken kidney (PMID 6343086).
  forward direction; tissue kidney; rate law Michaelis-Menten; pH 6, 25 °C; Km(Phenylglyoxal) 0.002 M, concentration(NADPH) 8e-05 M, Vmax 4.833e-05 mol s^-1 g^-1
  forward direction; tissue kidney; rate law Michaelis-Menten; pH 6, 25 °C; concentration(NADPH) 8e-05 M, Vmax 3.667e-05 mol s^-1 g^-1, Km(Phenylglyoxal) 0.001 M
Homo sapiens: aldehyde reductase (EC 1.1.1.21), AKR1B1 (P15121). Source: Purification and characterization of human-brain aldose reductase (PMID 6814912).
  forward direction; tissue brain; rate law Michaelis-Menten; pH 7, 25 °C; Km(Phenylglyoxal) 5e-06 M, concentration(NADPH) 8e-05 M, kcat 0.76 s^-1
Rattus norvegicus: trans-1,2-dihydrobenzene-1,2-diol dehydrogenase (EC 1.3.1.20). Source: Identity of dihydrodiol dehydrogenase and 3 alpha-hydroxysteroid dehydrogenase in rat but not in rabbit liver cytosol (PMID 6202552).
  forward direction; tissue liver; rate law Michaelis-Menten; pH 7, 37 °C; Km(Phenylglyoxal) 0.0005 M, kcat 1.9 s^-1, concentration(NADPH) 0.0002 M

Reaction: H+ + NADPH + Phenylglyoxal <-> NADP+ + 2-Hydroxyacetophenone (SABIO-RK)
MetaNetX Reaction: MNXR129365